Curated chemical-gene interactions, Comparative Toxicogenomics Database
Organism: Mus musculus

The compound results in decreased activity of protein:
- Hsd11b1, Hsd11b2 (PMID 24135201)
- Panx1 (PMID 19023039)

Interactions in context:
- the compound inhibits the reaction [[Trichloroethylene co-treated with GNLY protein] results in increased expression of BAX protein] (PMID 38485042)
- the compound inhibits the reaction [[Trichloroethylene co-treated with GNLY protein] results in increased cleavage of CASP1 protein] (PMID 38485042)
- the compound inhibits the reaction [[Trichloroethylene co-treated with GNLY protein] results in increased cleavage of CASP3 protein] (PMID 38485042)
- the compound inhibits the reaction [Lipopolysaccharides results in increased expression of CCL2 mRNA] (PMID 27523796)
- the compound inhibits the reaction [[Trichloroethylene co-treated with GNLY protein] results in increased expression of GJA1 protein] (PMID 38485042)
- the compound inhibits the reaction [[Trichloroethylene co-treated with GNLY protein] results in increased expression of NLRP3 protein] (PMID 38485042)
- the compound inhibits the reaction [[Trichloroethylene co-treated with GNLY protein] results in increased phosphorylation of RELA protein] (PMID 38485042)
- the compound inhibits the reaction [Lipopolysaccharides results in increased expression of HSD11B1 mRNA] (PMID 27523796)
- the compound inhibits the reaction [Lipopolysaccharides results in increased expression of IL6 mRNA] (PMID 27523796)
- the compound inhibits the reaction [Lipopolysaccharides results in increased phosphorylation of MAPK1 protein] (PMID 27523796)
- the compound inhibits the reaction [Lipopolysaccharides results in increased phosphorylation of MAPK3 protein] (PMID 27523796)
- the compound inhibits the reaction [[Ethanol co-treated with Hydrochloric Acid] results in increased activity of MPO protein] (PMID 32531310)
- the compound inhibits the reaction [[Ethanol co-treated with Hydrochloric Acid] results in increased expression of MPO protein] (PMID 32006539)
- the compound inhibits the reaction [Lipopolysaccharides results in increased expression of NOS2 protein] (PMID 27523796)
- the compound inhibits the reaction [Lipopolysaccharides results in increased phosphorylation of RELA protein] (PMID 27523796)
- the compound inhibits the reaction [Lipopolysaccharides results in increased expression of TNF mRNA] (PMID 27523796)

Effects on cell and tissue processes:
- the compound inhibits the reaction [Lipopolysaccharides results in increased cell death], in Macrophages, Cell Line (PMID 27523796)
- zinc protoporphyrin inhibits the reaction [the compound inhibits the reaction [Lipopolysaccharides results in increased cell death]], in Macrophages, Cell Line (PMID 27523796)
- the compound inhibits the reaction [[Nanotubes, Carbon results in decreased establishment of endothelial barrier] which results in increased uptake of Ethidium], in Brain, Microvessels, Endothelial Cells, Cell Line, Transformed (PMID 32413421)
- the compound results in decreased gap junction-mediated intercellular transport, in Cumulus Cells, Oocytes (PMID 29458137)
- the compound inhibits the reaction [[[Ethanol co-treated with Hydrochloric Acid] affects glutathione biosynthetic process] which results in decreased abundance of Glutathione], in Stomach (PMID 32531310)
- the compound inhibits the reaction [[Ethanol co-treated with Hydrochloric Acid] results in increased glutathione metabolic process], in Gastric Mucosa (PMID 32006539)
- the compound inhibits the reaction [[[Ethanol co-treated with Hydrochloric Acid] results in increased glutathione metabolic process] which results in decreased abundance of Glutathione], in Gastric Mucosa (PMID 32006539)
- the compound inhibits the reaction [[Ethanol co-treated with Hydrochloric Acid] results in increased glutathione transferase activity], in Stomach (PMID 32531310)
- the compound inhibits the reaction [[Ethanol co-treated with Hydrochloric Acid] results in increased lipid oxidation], in Gastric Mucosa (PMID 32006539)
- the compound inhibits the reaction [[[Ethanol co-treated with Hydrochloric Acid] results in increased lipid oxidation] which results in increased abundance of Lipid Peroxides], in Gastric Mucosa (PMID 32006539)
- the compound results in decreased meiotic cell cycle checkpoint signaling, in Ovarian Follicle, Oocytes (PMID 29458137)
- the compound inhibits the reaction [[EGF protein results in increased positive regulation of meiotic cell cycle process involved in oocyte maturation] which results in increased meiotic metaphase II], in Ovarian Follicle, Oocytes (PMID 29458137)
- [the compound inhibits the reaction [EGF protein results in increased positive regulation of meiotic cell cycle process involved in oocyte maturation]] which results in increased meiotic prophase I, in Ovarian Follicle, Oocytes (PMID 29458137)
- the compound inhibits the reaction [Trichloroethylene results in increased monocyte extravasation], in Skin (PMID 38485042)
- the compound inhibits the reaction [Indomethacin results in increased negative regulation of prostaglandin biosynthetic process], in Gastric Mucosa (PMID 32006539)
- the compound inhibits the reaction [[Indomethacin results in increased negative regulation of prostaglandin biosynthetic process] which results in decreased abundance of Dinoprostone], in Gastric Mucosa (PMID 32006539)
- the compound inhibits the reaction [Trichloroethylene results in increased neutrophil extravasation], in Skin (PMID 38485042)
- the compound inhibits the reaction [Trichloroethylene results in increased positive regulation of inflammatory response], in Skin (PMID 38485042)
- the compound inhibits the reaction [EGF protein results in increased positive regulation of meiotic cell cycle process involved in oocyte maturation], in Ovarian Follicle, Oocytes (PMID 29458137)
- the compound inhibits the reaction [Lipopolysaccharides results in increased reactive oxygen species biosynthetic process], in Macrophages, Cell Line (PMID 27523796)
- zinc protoporphyrin inhibits the reaction [the compound inhibits the reaction [Lipopolysaccharides results in increased reactive oxygen species biosynthetic process]], in Macrophages, Cell Line (PMID 27523796)
- the compound inhibits the reaction [[Ethanol co-treated with Hydrochloric Acid] results in increased superoxide dismutase activity], in Stomach (PMID 32531310)

Compound: Carbenoxolone (MeSH D002229)
